A pathway in Homo sapiens.

Interactions:
- Nifedipine inhibits PTK2B
- Nifedipine inhibits PCNA
- Nifedipine leads to Cholesterol hydrolase
- Nifedipine leads to BDKRB2
- Nifedipine inhibits Ca-channel
- Nifedipine inhibits Na balance
- Nifedipine leads to ROS
- Nifedipine inhibits NADPH oxidase
- Nifedipine inhibits Serum induced DNA synthesis
- Nifedipine leads to Delay G0/G1 --> S-phase
- Nifedipine leads to METABOLISM liver and small intestine (CYP3A4, CYP2C11)
- Nifedipine leads to Nitrosonifedipine
- PTK2B leads to MAP2K1
- MAP2K1 leads to MAPK1
- MAPK1 leads to cell growth inhibition
- Cholesterol hydrolase leads to Cholesterol esterase
- Cholesterol hydrolase leads to Cholesterol
- BDKRB2 leads to PKC (PRRT2)
- PKC (PRRT2) leads to VEGF (VEGFA)
- VEGF (VEGFA) leads to KDR/FLK1
- VEGF (VEGFA) leads to SOD (SOD1)
- KDR/FLK1 leads to NO
- Ca-channel leads to Ca uptake
- Nitrosonifedipine leads to Fe uptake Zn uptake
- Nitrosonifedipine leads to Lactam derivate

Genes and proteins (10): PCNA, MAP2K1, VEGFA, SOD1, BDKRB2, CYP3A4, PRRT2, KDR, MAPK1, PTK2B

Metabolites: Nifedipine (CHEBI:7565), Cholesterol (CHEBI:16113), NO (HMDB0003378)

This is the pathway: Nifedipine activity
Organism: Homo sapiens. WikiPathways WP259.
Classified as: nifedipine drug pathway; heart disease; hypertension

Nifedipine (brand names Adalat, Nifediac, Cordipin, Nifedical, and Procardia) is a dihydropyridine calcium channel blocker. Its main uses are as an antianginal (especially in Prinzmetal's angina) and antihypertensive, although a large number of other indications have recently been found for this agent, such as Raynaud's phenomenon, premature labor, and painful spasms of the esophagus in cancer and tetanus patients. It is also commonly used for the small subset of pulmonary hypertension patients whose symptoms respond to calcium channel blockers.

Source: Wikipedia.

Diagram labels: phosphorylation; 79, 82, 84; Rapid degration by daylight; Angiogenesis; Antioxidative; Vasodilatation; in vivo; Antithrombotic; Antiprolerative; 81, 88; Antiartherosclerosis
Literature for components:
- PTK2B: PMID 11139427
References:
- Hirata A et al. (2000) Nifedipine suppresses neointimal thickening by its inhibitory effect on vascular smooth muscle cell growth via a MEK-ERK pathway coupling with Pyk2. Br J Pharmacol. PMID 11139427